Organism: Bacillus subtilis 168
Source: SubtiWiki

Genes in order:
1. yycE (BSU_40430): unknown
2. purA (BSU_40420): adenylosuccinate synthetase

Operon: yycE to purA operon
